Organism: Escherichia coli K-12
EC: 1.16.1.3; 1.5.1.41

## Reactions catalysed
Riboflavin + NADPH + 2 Hydrogen Ion => Riboflavin reduced + NADP

## Function
Involved in oxidoreductase activity. Catalyzes the reduction of soluble flavins by reduced pyridine nucleotides. Seems to reduces the complexed Fe(3+) iron of siderophores to Fe(2+), thus releasing it from the chelator.

Enzyme or complex: riboflavin reductase (NAD(P)H-flavin reductase, fre, UniProt P0AEN1)